MNXR201286: reaction in the MetaNetX namespace

Reaction: L-leucine + L-histidine + L-asparagine + L-lysine + L-aspartate + 12 ATP + 3 L-isoleucine + L-cysteine + L-glutamate + L-ornithine + L-phenylalanine = 12 diphosphate + bacitracin A + 12 H(+) + 12 AMP + H2O
Mass and charge balanced.

The same reaction in each source database:
- Rhea 69564: 3 L-isoleucine + L-asparagine + L-histidine + L-lysine + L-ornithine + L-leucine + L-cysteine + L-aspartate + L-phenylalanine + L-glutamate + 12 ATP = bacitracin A + 12 AMP + 12 diphosphate + H2O + 12 H(+)
